NRXN3
Type: protein
Organism: Homo sapiens
Identifier: Q9HDB5
Protein name: Neurexin-3-beta

Targets:
- NRXN3 up-regulates the activity of DAG1 by binding. PMID 22626542
- NRXN3 up-regulates the activity of NLGN2 by binding. PMID 22626546